Organism: Homo sapiens

Regulation collected from pathway and interaction resources:
1. AR (Androgen receptor) regulates transcription of [this gene product] [HTRIdb; PMID 20610535]
2. FOXP3 (Forkhead box protein P3) regulates transcription of [this gene product] [HTRIdb; PMID 20554955]

Intercellular roles and location: intracellular

Target: ZFX
Identifier: P17010
Protein name: Zinc finger X-chromosomal protein